Automatic matches of the figure's words to Homo sapiens gene names (unchecked): CDH5, TRIO, CTNNB1, EPS8, HEG1, RAB11A, RASIP1, CCM2, SRC, RHO

Caption: New interactors of endothelial adherens junctions (AJs). Recently described interactors of VE-cadherin complexes and their functions in nascent (A) and stabilized (B) endothelial AJs are represented as discussed in the text. In addition, in (A), the binding of EGF receptor kinase substrate 8 (EPS8) to the AJ complex is shown to inhibit the phosphatidylinositol-3-kinase (PI3K)/AKT (protein kinase B) pathway, thus increasing VE-cadherin turnover at AJs () and maintaining dynamic AJs. Conversely, in stabilized AJs (B), the active PI3K/AKT pathway induces phosphorylation and cytoplasmic localization of the Yes-associated protein (YAP), which localizes to junctions and contributes to enhanced barrier function. As discussed in the text and shown in B, Rasip1 is required during stabilization of cell–cell contacts, but it is not necessary for their maintenance. The representation of the VE-cadherin domains interacting in trans (EC1-EC1) and in cis (EC1-EC2) are according to and .
Paper: Vascular Endothelial (VE)-Cadherin, Endothelial Adherens Junctions, and Vascular Disease. Maria Grazia Lampugnani, et al. Cold Spring Harb Perspect Biol. 2018 Oct;10(10):a029322. PMC6169812, F1
Pathway figure: New interactors of endothelial adherens junctions (AJs)
